L-lysine biosynthesis via DAP pathway in Lactiplantibacillus plantarum (strain ATCC BAA-793 / NCIMB 8826 / WCFS1) (Lactobacillus plantarum)

Class: Amino-acid biosynthesis

Sub-pathway: (S)-tetrahydrodipicolinate from L-aspartate
Step 4 of 4: 4-hydroxy-tetrahydrodipicolinate reductase, gene dapB (lp_1874), UniProt Q88W01, EC 1.17.1.8
  (S)-2,3,4,5-tetrahydrodipicolinate + NAD(+) + H2O = (2S,4S)-4-hydroxy-2,3,4,5-tetrahydrodipicolinate + NADH + H(+) [RHEA:35323]
  (S)-2,3,4,5-tetrahydrodipicolinate + NADP(+) + H2O = (2S,4S)-4-hydroxy-2,3,4,5-tetrahydrodipicolinate + NADPH + H(+) [RHEA:35331]
  Location: Cytoplasm
  Evidence for the pathway: by sequence model

Sub-pathway: LL-2,6-diaminopimelate from (S)-tetrahydrodipicolinate (acetylase route)
Step 1 of 3: 2,3,4,5-tetrahydropyridine-2,6-dicarboxylate N-acetyltransferase, gene dapH (lp_2264), UniProt Q88V23, EC 2.3.1.89
  (S)-2,3,4,5-tetrahydrodipicolinate + acetyl-CoA + H2O = L-2-acetamido-6-oxoheptanedioate + CoA [RHEA:13085]
  Evidence for the pathway: by sequence model
Step 3 of 3: N-acetyldiaminopimelate deacetylase, gene lp_2263, UniProt Q88V24, EC 3.5.1.47
  N-acetyl-(2S,6S)-2,6-diaminopimelate + H2O = (2S,6S)-2,6-diaminopimelate + acetate [RHEA:20405]
  Evidence for the pathway: by sequence model

Sub-pathway: DL-2,6-diaminopimelate from LL-2,6-diaminopimelate
Step 1 of 1: Diaminopimelate epimerase, gene dapF (lp_2185), UniProt Q88V90, EC 5.1.1.7
  (2S,6S)-2,6-diaminopimelate = meso-2,6-diaminopimelate [RHEA:15393]
  Location: Cytoplasm
  Function: Catalyzes the stereoinversion of LL-2,6-diaminopimelate (L,L-DAP) to meso-diaminopimelate (meso-DAP), a precursor of L-lysine and an essential component of the bacterial peptidoglycan.
  Evidence for the pathway: by sequence model
